Relations of Homo sapiens RUFY1 in Comparative Toxicogenomics Database, through Pathway Commons
Pathway Commons computed the links between genes from records about chemicals. Many just mean that two genes share a chemical or a treatment in the cited papers.

RUFY1 has its state changed by ABCB1 [PMID 25728017, 28903495]; ALAD [PMID 16341691, 19515364, 20510440, 28903495, 30025905, 30081045]; ALDH2 [PMID 28212632, 28903495]; BACH1 [PMID 28903495, 36096218]; GCLM [PMID 25728017, 28903495]; GSTT1 [PMID 25728017, 28903495]; HECTD4 [PMID 28212632, 28903495]; MT2A [PMID 22005883, 28903495]; MYL2 [PMID 28212632, 28903495]; OGA; SLC11A2 [PMID 25483413, 28903495]; SLC4A7 [PMID 17687451, 28903495]; STIM1 [PMID 24953315, 28903495]; TRPC1 [PMID 24953315, 28903495]; VDR [PMID 19515364, 20692022, 23433214, 28903495].
RUFY1 is affected by (-)-epigallocatechin 3-gallate [PMID 22079256]; 2-palmitoylglycerol [PMID 37199045]; 4,4'-sulfonyldiphenol [PMID 31601247]; Aflatoxin B2 alpha [PMID 30157460]; Arsenic [PMID 25304211]; CGP 52608 [PMID 28238834]; Vitamin E [PMID 19244175]; acrolein [PMID 32699268]; aflatoxin B1 [PMID 30157460]; alpha-pinene [PMID 32699268]; aristolochic acid A [PMID 33212167]; benzene [PMID 19162166]; benzo[a]pyrene [PMID 27901495]; bisphenol A [PMID 22576693, 28505145, 33221593]; cadmium atom [PMID 24376830]; caffeine [PMID 35688186]; copper(II) sulfate [PMID 19549813]; doxorubicin [PMID 29803840]; enzyme inhibitor [PMID 23301498]; ivermectin [PMID 32959892]; lead(0) [PMID 19921347, 28903495]; ochratoxin A [PMID 22124623]; ozone [PMID 32699268, 35835166]; potassium chromate [PMID 22079256]; quercetin [PMID 21632981].
RUFY1 is affected by sunitinib [PMID 31533062]; valproic acid [PMID 23179753, 25979313]; volatile organic compound [PMID 32699268].
RUFY1 is in a complex with RORA.